ATP6V1G1 (Homo sapiens): relations recorded in Recon X
The pairs below are inferred automatically from reactions and complexes. Any citations are for those, not for the pair itself.

ATP6V1G1 catalyses a step that follows the step catalysed by ABTB2 [PMID 1657986, 10224039, 12054464, 12628346]; AQP8 [PMID 10224039, 12628346, 15749715]; CA1 [PMID 120192, 234739, 1554744, 2169869, 3080418, 4994926 and 21 more]; CA12 [PMID 7574487, 10224039, 11101628, 11172051, 11676494, 12628346 and 1 more]; CA13 [PMID 120192, 234739, 1554744, 2169869, 3080418, 4994926 and 21 more]; CA2 [PMID 120192, 234739, 1554744, 2169869, 3080418, 4994926 and 21 more]; CA3 [PMID 120192, 234739, 1554744, 2169869, 3080418, 4994926 and 21 more]; CA4 [PMID 7574487, 10224039, 11101628, 11172051, 11676494, 12628346 and 1 more]; CA7 [PMID 120192, 234739, 1554744, 2169869, 3080418, 4994926 and 21 more]; CA9 [PMID 7574487, 10224039, 11101628, 11172051, 11676494, 12628346 and 1 more]; CAT [PMID 1657986, 10224039, 12054464, 12628346]; ITPA [PMID 10224039, 10727395, 12628346]; NME1 [PMID 9572882, 9916796, 9924799, 10224039, 10888887, 12628346 and 3 more]; NME1-NME2 [PMID 10224039, 12628346]; NME2 [PMID 9572882, 9916796, 9924799, 10224039, 10888887, 12628346 and 3 more]; NME3 [PMID 9572882, 9916796, 10224039, 10888887, 12628346, 18157129 and 2 more]; NME4 [PMID 9098850, 9572882, 9916796, 10224039, 10888887, 12628346 and 3 more]; NME5 [PMID 9572882, 9916796, 10224039, 10888887, 12628346, 18157129 and 2 more]; NME6 [PMID 9572882, 9916796, 10224039, 10888887, 12628346, 18157129 and 2 more]; NME7 [PMID 9572882, 9916796, 10224039, 10888887, 12628346, 18157129 and 2 more]; NUDT2 [PMID 7767787, 9479504, 10224039, 12628346]; PKLR [PMID 1896471, 2040271, 3126495, 10224039, 11960989, 12628346 and 5 more]; PKM [PMID 1896471, 2040271, 3126495, 10224039, 11960989, 12628346 and 5 more]; SGPL1 [PMID 1459, 8132483, 10224039, 12628346, 14598172, 18406340]; SLC25A19 [PMID 10224039, 11226231, 12628346].
ATP6V1G1 catalyses a step that follows the step catalysed by SLC25A4 [PMID 2648994, 5840415, 5857365, 9587671, 10224039, 11809823 and 4 more]; SLC5A1 [PMID 2490366, 8063771, 10224039, 11024018, 11034615, 12628346 and 1 more]; TMEM54 [PMID 10224039, 12628346].
ATP6V1G1 catalyses a step that precedes the step catalysed by AK1 [PMID 40615, 10224039, 11912132, 12628346, 17662945]; AK5 [PMID 9434148, 10224039, 12628346]; AK7 [PMID 10224039, 12628346]; GUK1 [PMID 177353, 211390, 6248551, 8663313, 10224039, 12628346 and 1 more]; MTAP [PMID 2543672, 3091600, 6785752, 10224039, 12628346, 16000004 and 2 more]; NME1 [PMID 9572882, 9916796, 9924799, 10224039, 10888887, 12628346 and 3 more]; NME1-NME2 [PMID 10224039, 12628346]; NME2 [PMID 9572882, 9916796, 9924799, 10224039, 10888887, 12628346 and 3 more]; NME3 [PMID 9572882, 9916796, 10224039, 10888887, 12628346, 18157129 and 2 more]; NME4 [PMID 9098850, 9572882, 9916796, 10224039, 10888887, 12628346 and 3 more]; NME5 [PMID 9572882, 9916796, 10224039, 10888887, 12628346, 18157129 and 2 more]; NME6 [PMID 9572882, 9916796, 10224039, 10888887, 12628346, 18157129 and 2 more]; NME7 [PMID 9572882, 9916796, 10224039, 10888887, 12628346, 18157129 and 2 more]; PKLR [PMID 1896471, 2040271, 3126495, 10224039, 11960989, 12628346 and 5 more]; PKM [PMID 1896471, 2040271, 3126495, 10224039, 11960989, 12628346 and 5 more]; PYGB [PMID 2667896, 3346228, 10224039, 10949035, 12628346, 17662945]; PYGL [PMID 2667896, 3346228, 10224039, 10949035, 12628346, 17662945]; PYGM [PMID 2667896, 3346228, 10224039, 10949035, 12628346, 17662945]; RRM1 [PMID 10224039, 12628346, 14729598]; RRM2 [PMID 10224039, 12628346, 14729598]; SGPL1 [PMID 1459, 8132483, 10224039, 12628346, 14598172, 18406340]; SLC25A4 [PMID 2648994, 5840415, 5857365, 9587671, 10224039, 11809823 and 4 more]; TMEM54 [PMID 10224039, 12628346].
ATP6V1G1 controls consumption of ATP(4-) [PMID 10224039, 12628346, 17662945]; water [PMID 10224039, 12628346, 17662945].
ATP6V1G1 controls production of ADP [PMID 10224039, 12628346]; hydrogenphosphate [PMID 10224039, 12628346, 17662945]; proton [PMID 10224039, 12628346].
ATP6V1G1 is in a complex with ATP6V0B; ATP6V0C; ATP6V0D1; ATP6V0E1; ATP6V1A; ATP6V1B1; ATP6V1B2; ATP6V1C1; ATP6V1C2; ATP6V1D; ATP6V1E1; ATP6V1E2; ATP6V1F; ATP6V1H; TCIRG1.